A compound

## Properties
* Formula: C6H8N2O4
* Exact mass: 172.0484
* Mol weight: 172.1387

This compound is (R)-AMAA.
KEGG compound C13739
Also called: (R)-2-Amino-2-(3-hydroxy-5-methyl-4-isoxazolyl)acetic acid

## Cross-references
* PubChem: 586328
* ChEBI: 34011
* NIKKAJI: J367.372C
